Kinetic measurements of one enzymatic reaction
Clostridium difficile: 1-phosphofructokinase (EC 2.7.1.56). Source: Fructose 1-phosphate and the regulation of glucokinase activity in isolated hepatocytes (PMID 2145154).
  forward direction; pH 7.1, 30 °C; concentration(ATP) 0.001 M, Km(D-Fructose 1-phosphate) 0.00016 M
  forward direction; pH 7.1, 30 °C; concentration(D-Fructose 1-phosphate) 0.0001 M, Km(ATP) 3e-05 M
Clostridium pasteurianum: 1-phosphofructokinase (EC 2.7.1.56). Source: Phosphofructokinase from Clostridium pasteurianum (PMID 6218378).
  forward direction; rate law Michaelis-Menten; pH 8, 25 °C; concentration(D-Fructose 1-phosphate) 0 to 0.004 M, Km(D-Fructose 1-phosphate) 0.00062 M, concentration(ATP) 0.00075 M, Vmax 0.004983 mol s^-1 g^-1
  forward direction; rate law Michaelis-Menten; pH 8, 25 °C; Vmax 0.004983 mol s^-1 g^-1, concentration(D-Fructose 1-phosphate) 0.004 M, concentration(ATP) 0 to 0.00075 M, Km(ATP) 0.00014 M
Escherichia coli: 6-phosphofructokinase (EC 2.7.1.11). Source: Reaction path of phosphofructo-1-kinase is altered by mutagenesis and alternative substrates (PMID 11300773).
  forward direction; rate law Hill Cooperativity; recombinant; pH 7.2, 30 °C; concentration(D-Fructose 1-phosphate) 0 to 0.03 M, S_half(D-Fructose 1-phosphate) 0.0079 M, kcat 1.4 s^-1, concentration(ATP) 0.001 M
  forward direction; rate law Michaelis-Menten; recombinant; pH 7.2, 30 °C; Km(ATP) 2e-05 M, concentration(ATP) 0 to 8e-05 M, concentration(D-Fructose 1-phosphate) 0.01 M, kcat 1.4 s^-1
Haloarcula vallismortis: 1-phosphofructokinase (EC 2.7.1.56). Source: Characterization of 1-phosphofructokinase from halophilic archaebacterium Haloarcula vallismortis (PMID 7918573).
  forward direction; cofactor Mg2+; pH 7.5, 37 °C; Km(D-Fructose 1-phosphate) 0.0008 ± 0.0002 M, concentration(D-Fructose 1-phosphate) 0 to 0.005 M, Km(ATP) 0.00144 ± 0.00015 M, concentration(ATP) 0 to 0.005 M, concentration(Mg2+) 0.002 M
  forward direction; cofactor Mg2+; rate law Competitive inhibition; pH 7.5, 37 °C; concentration(ATP) 0.0005 to 0.002 M, concentration(unknown compound) 0.025 mg/ml, concentration(Mg2+) 0.002 M, concentration(D-Fructose 1-phosphate) 0.005 M, Ki(ADP) 0.00068 ± 0.0001 M, concentration(ADP) 0 to 0.0005 M
Pseudomonas doudoroffii: 1-phosphofructokinase (EC 2.7.1.56). Source: Catabolism of D-fructose and D-ribose by Pseudomonas doudoroffii. II. Properties of 1-phosphofructokinase and 6-phosphofructokinase (PMID 242298).
  forward direction; rate law Michaelis-Menten; pH 8, 28 °C; concentration(D-Fructose 1-phosphate) 5e-05 to 0.001 M, concentration(ATP) 0.0001 to 0.002 M, Km(D-Fructose 1-phosphate) 0.000303 M
  forward direction; rate law Michaelis-Menten; pH 9, 28 °C; concentration(D-Fructose 1-phosphate) 5e-05 to 0.001 M, concentration(ATP) 0.001 M, Km(D-Fructose 1-phosphate) 0.000301 M
  forward direction; rate law Michaelis-Menten; pH 8, 28 °C; concentration(D-Fructose 1-phosphate) 0.0001 to 0.001 M, concentration(ATP) 5e-05 to 0.002 M, Km(ATP) 0.000339 M
  forward direction; rate law Michaelis-Menten; pH 9, 28 °C; concentration(ATP) 5e-05 to 0.002 M, concentration(D-Fructose 1-phosphate) 0.001 M, Km(ATP) 0.000333 M
Saccharomyces pastorianus: 6-phosphofructokinase (EC 2.7.1.11). Source: Interaction of D-fructose and fructose 1-phosphate with yeast phosphofructokinase and its influence on glycolytic oscillations (PMID 152653).
  forward direction; rate law Random sequential; pH 7.4, 25 °C; Km(D-Fructose 1-phosphate) 0.0025 M

Reaction: ATP + D-Fructose 1-phosphate <-> ADP + D-Fructose 1,6-bisphosphate (SABIO-RK)
Pathways: Fructose and mannose metabolism; Metabolic pathways
KEGG Reaction: R02071
MetaNetX Reaction: MNXR147510
Rhea Reaction: 14216
MetaCyc Reaction: 1PFRUCTPHOSN-RXN